One subsystem of iBWG_1329, a genome-scale metabolic model of Escherichia coli BW2952: 23 reactions and 24 genes.

reaction | equation | compartment | EC | gene rule | PMID
3-deoxy-D-arabino-heptulosonate 7-phosphate synthetase | D-Erythrose 4-phosphate + H2O + Phosphoenolpyruvate → 2-Dehydro-3-deoxy-D-arabino-heptonate 7-phosphate + Phosphate | cytosol | 2.5.1.54 | BWG_RS13020 or BWG_RS03450 or BWG_RS08380 | -
3-dehydroquinate synthase | 2-Dehydro-3-deoxy-D-arabino-heptonate 7-phosphate → 3-Dehydroquinate + Phosphate | cytosol | 4.2.3.4 | BWG_RS17015 | -
3-dehydroquinate dehydratase, irreversible | 3-Dehydroquinate → 3-Dehydroshikimate + H2O | cytosol | 4.2.1.10 | BWG_RS08315 | -
Shikimate dehydrogenase | 3-Dehydroshikimate + H+ + NADPH ⇌ NADP+ + Shikimate | cytosol | 1.1.1.25, 1.1.1.282 | BWG_RS08310 or BWG_RS16470 | -
Shikimate kinase | ATP + Shikimate → ADP + H+ + Shikimate 5-phosphate | cytosol | 2.7.1.71 | BWG_RS17020 or BWG_RS01540 | -
3-phosphoshikimate 1-carboxyvinyltransferase | Phosphoenolpyruvate + Shikimate 5-phosphate ⇌ 5-O-(1-Carboxyvinyl)-3-phosphoshikimate + Phosphate | cytosol | 2.5.1.19 | BWG_RS04245 | -
Chorismate synthase | 5-O-(1-Carboxyvinyl)-3-phosphoshikimate → Chorismate + Phosphate | cytosol | 4.2.3.5 | BWG_RS11595 | -
Anthranilate synthase | Chorismate + L-Glutamine → Anthranilate + L-Glutamate + H+ + Pyruvate | cytosol | 4.1.3.27 | BWG_RS06035 and BWG_RS06040 | -
Acetyl-CoA:anthranilate acetyltransferase | Acetyl-CoA + Anthranilate → N-Acetylanthranilate + CoA | cytosol | - | BWG_RS07135 | -
Anthranilate phosphoribosyltransferase | Anthranilate + 5-Phospho-alpha-D-ribose 1-diphosphate → Diphosphate + N-(5-Phospho-D-ribosyl)anthranilate | cytosol | 2.4.2.18 | BWG_RS06035 | -
Phosphoribosylanthranilate isomerase (irreversible) | N-(5-Phospho-D-ribosyl)anthranilate → 1-(2-Carboxyphenylamino)-1-deoxy-D-ribulose 5-phosphate | cytosol | 5.3.1.24 | BWG_RS06030 | -
Indole-3-glycerol-phosphate synthase | 1-(2-Carboxyphenylamino)-1-deoxy-D-ribulose 5-phosphate + H+ → C'-(3-Indolyl)-glycerol 3-phosphate + CO2 + H2O | cytosol | 4.1.1.48 | BWG_RS06030 | -
Tryptophan synthase (indoleglycerol phosphate) | C'-(3-Indolyl)-glycerol 3-phosphate + L-Serine → Glyceraldehyde 3-phosphate + H2O + L-Tryptophan | cytosol | 4.2.1.20 | BWG_RS06020 and BWG_RS20760 | -
Tryptophanase (L-tryptophan) | H2O + L-Tryptophan ⇌ Indole + Ammonium + Pyruvate | cytosol | 4.1.99.1 | BWG_RS18745 | -
Tryptophan synthase (indole) | Indole + L-Serine → H2O + L-Tryptophan | cytosol | 4.2.1.122, 4.2.1.20 | BWG_RS06020 and BWG_RS20760 | -
Tryptophan synthase (indoleglycerol phosphate) | C'-(3-Indolyl)-glycerol 3-phosphate → Glyceraldehyde 3-phosphate + Indole | cytosol | 4.1.2.8, 4.2.1.20 | BWG_RS06020 and BWG_RS20760 | -
Phenylalanine transaminase | 2-Oxoglutarate + L-Phenylalanine ⇌ L-Glutamate + Phenylpyruvate | cytosol | 2.6.1.57, 2.6.1.5, 2.6.1.9, 2.6.1.1 | BWG_RS20880 or BWG_RS04345 or BWG_RS19060 | -
Tyrosine transaminase | 2-Oxoglutarate + L-Tyrosine ⇌ 3-(4-Hydroxyphenyl)pyruvate + L-Glutamate | cytosol | 2.6.1.57, 2.6.1.5, 2.6.1.9, 2.6.1.1 | BWG_RS20880 or BWG_RS04345 | -
Chorismate mutase | Chorismate → Prephenate | cytosol | 5.4.99.5 | BWG_RS13010 or tyrA [BWG_RS13015] | -
Prephenate dehydratase | H+ + Prephenate → CO2 + H2O + Phenylpyruvate | cytosol | 4.2.1.91, 4.2.1.51 | BWG_RS13010 | -
Prephenate dehydrogenase | NAD+ + Prephenate → 3-(4-Hydroxyphenyl)pyruvate + CO2 + NADH | cytosol | 1.3.1.12 | tyrA [BWG_RS13015] | -
Quinate dehydrogenase | NAD+ + Quinate ⇌ 3-Dehydroquinate + 2 H+ + NADH | cytosol | 1.1.1.24, 1.1.1.282 | BWG_RS08310 | -
Phospho-L-tyrosine phosphatase (periplasmic) | H2O + Phosphotyrosine → Phosphate + L-Tyrosine | periplasm | - | BWG_RS20890 | -

Genes: BWG_RS07135, BWG_RS06035, BWG_RS06040, BWG_RS13010, tyrA, BWG_RS11595, BWG_RS13020, BWG_RS03450, BWG_RS08380, BWG_RS17015, BWG_RS08315, BWG_RS06030, BWG_RS20880, BWG_RS04345, BWG_RS19060, BWG_RS04245, BWG_RS08310, BWG_RS16470, BWG_RS17020, BWG_RS01540, BWG_RS18745, BWG_RS06020, BWG_RS20760, BWG_RS20890

Subsystem: Tyrosine, Tryptophan, and Phenylalanine Metabolism